Reaction catalysed:
- N(6)-(1,2-dicarboxyethyl)-AMP = fumarate + AMP
- (2S)-2-[5-amino-1-(5-phospho-beta-D-ribosyl)imidazole-4-carboxamido]succinate = 5-amino-1-(5-phospho-beta-D-ribosyl)imidazole-4-carboxamide + fumarate
Rhea reactions: N(6)-(1,2-dicarboxyethyl)-AMP = fumarate + AMP (RHEA:16853); (2S)-2-[5-amino-1-(5-phospho-beta-D-ribosyl)imidazole-4-carboxamido]succinate = 5-amino-1-(5-phospho-beta-D-ribosyl)imidazole-4-carboxamide + fumarate (RHEA:23920)
Pathways recorded on its proteins:
- Purine metabolism; AMP biosynthesis via de novo pathway; AMP from IMP (47)
- Purine metabolism; IMP biosynthesis via de novo pathway; 5-amino-1-(5-phospho-D-ribosyl)imidazole-4-carboxamide from 5-amino-1-(5-phospho-D-ribosyl)imidazole-4-carboxylate (47)
- Purine metabolism (2)
- Purine metabolism; AMP biosynthesis via salvage pathway (1)

Swiss-Prot proteins (48 in 48 organisms):
- Aquifex aeolicus (strain VF5): purB (O66856)
- Archaeoglobus fulgidus (strain ATCC 49558 / DSM 4304 / JCM 9628 / NBRC 100126 / VC-16): purB (O28041)
- Bacillus subtilis (strain 168): purB (P12047)
- Bos taurus (Bovine): ADSL (A3KN12)
- Buchnera aphidicola subsp. Acyrthosiphon pisum (strain APS) (Acyrthosiphon pisum symbiotic bacterium): purB (P57351)
- Buchnera aphidicola subsp. Baizongia pistaciae (strain Bp): purB (Q89AM3)
- Buchnera aphidicola subsp. Schizaphis graminum (strain Sg): purB (Q8K9Q7)
- Caenorhabditis briggsae: adsl-1 (Q60Q90)
- Caenorhabditis elegans: adsl-1 (Q21774)
- Deinococcus radiodurans (strain ATCC 13939 / DSM 20539 / JCM 16871 / CCUG 27074 / LMG 4051 / NBRC 15346 / NCIMB 9279 / VKM B-1422 / R1): purB (Q9RSE6)
- Dictyostelium discoideum (Social amoeba): purB (Q54J34)
- Escherichia coli (strain K12): purB (P0AB89)
- Escherichia coli O6:H1 (strain CFT073 / ATCC 700928 / UPEC): purB (P0AB90)
- Gallus gallus (Chicken): ADSL (P21265)
- Haemophilus influenzae (strain ATCC 51907 / DSM 11121 / KW20 / Rd): purB (P44797)
- Helicobacter pylori (strain ATCC 700392 / 26695) (Campylobacter pylori): purB (P56468)
- Helicobacter pylori (strain J99 / ATCC 700824) (Campylobacter pylori J99): purB (Q9ZKA2)
- Homo sapiens (Human): ADSL (P30566)
- Legionella pneumophila (strain Corby): purB (A5IGB3)
- Legionella pneumophila subsp. pneumophila (strain Philadelphia 1 / ATCC 33152 / DSM 7513): purB (Q5ZXD1)
- Macaca fascicularis (Crab-eating macaque) (Cynomolgus monkey): ADSL (Q8HXY5)
- Methanocaldococcus jannaschii (strain ATCC 43067 / DSM 2661 / JAL-1 / JCM 10045 / NBRC 100440) (Methanococcus jannaschii): purB (Q58339)
- Methanothermobacter thermautotrophicus (strain ATCC 29096 / DSM 1053 / JCM 10044 / NBRC 100330 / Delta H) (Methanobacterium thermoautotrophicum): purB (O27580)
- Mus musculus (Mouse): Adsl (P54822)
- Pseudomonas aeruginosa (strain ATCC 15692 / DSM 22644 / CIP 104116 / JCM 14847 / LMG 12228 / 1C / PRS 101 / PAO1): purB (Q9I0K9)
- Pyrococcus abyssi (strain GE5 / Orsay): purB (Q9UZ99)
- Pyrococcus horikoshii (strain ATCC 700860 / DSM 12428 / JCM 9974 / NBRC 100139 / OT-3): purB (O58582)
- Saccharomyces cerevisiae (strain ATCC 204508 / S288c) (Baker's yeast): ADE13 (Q05911)
- Schistosoma mansoni (Blood fluke): ASL (G4VQX9)
- Schizosaccharomyces pombe (strain 972 / ATCC 24843) (Fission yeast): ade8 (O60105)
- Spiroplasma citri: purB (P52201)
- Staphylococcus aureus (strain COL): purB (Q5HEL4)
- Staphylococcus aureus (strain MRSA252): purB (Q6GFE9)
- Staphylococcus aureus (strain MSSA476): purB (Q6G825)
- Staphylococcus aureus (strain MW2): purB (Q7A0G9)
- Staphylococcus aureus (strain Mu50 / ATCC 700699): purB (Q99SX9)
- Staphylococcus aureus (strain N315): purB (Q7A4Q3)
- Staphylococcus aureus (strain NCTC 8325 / PS 47): purB (Q2G2S0)
- Staphylococcus aureus (strain USA300): purB (Q2FFI7)
- Staphylococcus aureus (strain bovine RF122 / ET3-1): purB (Q2YU66)
- Staphylococcus epidermidis (strain ATCC 12228 / FDA PCI 1200): purB (Q8CRT6)
- Staphylococcus epidermidis (strain ATCC 35984 / DSM 28319 / BCRC 17069 / CCUG 31568 / BM 3577 / RP62A): purB (Q5HN26)
- Staphylococcus haemolyticus (strain JCSC1435): purB (Q4L7M3)
- Staphylococcus saprophyticus subsp. saprophyticus (strain ATCC 15305 / DSM 20229 / NCIMB 8711 / NCTC 7292 / S-41): purB (Q49YV3)
- Streptococcus mutans serotype c (strain ATCC 700610 / UA159): purB (P72478)
- Synechocystis sp. (strain ATCC 27184 / PCC 6803 / Kazusa): purB (P74384)
- Thermotoga maritima (strain ATCC 43589 / DSM 3109 / JCM 10099 / NBRC 100826 / MSB8): purB (Q9X0I0)
- Vibrio cholerae serotype O1 (strain ATCC 39541 / Classical Ogawa 395 / O395): purB (A0A0H3AL67)

This is EC 4.3.2.2, adenylosuccinate lyase.
Other names: adenylosuccinase; succino AMP-lyase
Class: Lyases (EC 4.-.-.-) > Carbon-nitrogen lyases (EC 4.3.-.-) > Lyases acting on amides, amidines, etc (EC 4.3.2.-)
Comments:
- Also acts on 1-(5-phosphoribosyl)-4-(N-succinocarboxamide)-5-aminoimidazole.
